Deoxycholic Acid (part 11 of 11)
Homo sapiens, Comparative Toxicogenomics Database, MeSH D003840

- [Glycochenodeoxycholic Acid co-treated with Deoxycholic Acid co-treated with Chenodeoxycholic Acid co-treated with Glycodeoxycholic Acid co-treated with Glycocholic Acid co-treated with Cyclosporine] results in decreased expression of TJP2 mRNA (PMID 33819548)
- [Glycochenodeoxycholic Acid co-treated with Deoxycholic Acid co-treated with Chenodeoxycholic Acid co-treated with Glycodeoxycholic Acid co-treated with Glycocholic Acid co-treated with nefazodone] results in decreased expression of TJP2 mRNA (PMID 33819548)
- [Glycochenodeoxycholic Acid co-treated with Deoxycholic Acid co-treated with Chenodeoxycholic Acid co-treated with Glycodeoxycholic Acid co-treated with Glycocholic Acid co-treated with 6-hydroxy-5-((p- sulfophenyl)azo)-2-naphthalenesulfonic acid disodium salt] results in increased expression of TLR3 mRNA (PMID 33819548)
- [Glycochenodeoxycholic Acid co-treated with Deoxycholic Acid co-treated with Chenodeoxycholic Acid co-treated with Glycodeoxycholic Acid co-treated with Glycocholic Acid co-treated with Acetaminophen] results in increased expression of TLR3 mRNA (PMID 33819548)
- [Glycochenodeoxycholic Acid co-treated with Deoxycholic Acid co-treated with Chenodeoxycholic Acid co-treated with Glycodeoxycholic Acid co-treated with Glycocholic Acid co-treated with Tartrazine] results in increased expression of TLR3 mRNA (PMID 33819548)
- [Glycochenodeoxycholic Acid co-treated with Deoxycholic Acid co-treated with Chenodeoxycholic Acid co-treated with Glycodeoxycholic Acid co-treated with Glycocholic Acid co-treated with Triclosan] results in increased expression of TLR3 mRNA (PMID 33819548)
- [Glycochenodeoxycholic Acid co-treated with Deoxycholic Acid co-treated with Chenodeoxycholic Acid co-treated with Glycodeoxycholic Acid co-treated with Glycocholic Acid co-treated with Acetaminophen] results in decreased expression of TLR4 mRNA (PMID 33819548)
- [Glycochenodeoxycholic Acid co-treated with Deoxycholic Acid co-treated with Chenodeoxycholic Acid co-treated with Glycodeoxycholic Acid co-treated with Glycocholic Acid co-treated with Atazanavir Sulfate] results in increased expression of TLR4 mRNA (PMID 33819548)
- [Glycochenodeoxycholic Acid co-treated with Deoxycholic Acid co-treated with Chenodeoxycholic Acid co-treated with Glycodeoxycholic Acid co-treated with Glycocholic Acid co-treated with Cyclosporine] results in increased expression of TLR4 mRNA (PMID 33819548)
- [Glycochenodeoxycholic Acid co-treated with Deoxycholic Acid co-treated with Chenodeoxycholic Acid co-treated with Glycodeoxycholic Acid co-treated with Glycocholic Acid co-treated with nefazodone] results in increased expression of TLR4 mRNA (PMID 33819548)
- [Glycochenodeoxycholic Acid co-treated with Deoxycholic Acid co-treated with Chenodeoxycholic Acid co-treated with Glycodeoxycholic Acid co-treated with Glycocholic Acid co-treated with Tartrazine] results in increased expression of TLR4 mRNA (PMID 33819548)
- [Acetaminophen co-treated with Glycochenodeoxycholic Acid co-treated with Deoxycholic Acid co-treated with Chenodeoxycholic Acid co-treated with Glycodeoxycholic Acid co-treated with Glycocholic Acid] results in decreased expression of TM4SF4 mRNA (PMID 34589561)
- [Tartrazine co-treated with Glycochenodeoxycholic Acid co-treated with Deoxycholic Acid co-treated with Chenodeoxycholic Acid co-treated with Glycodeoxycholic Acid co-treated with Glycocholic Acid] results in increased expression of TMEM171 mRNA (PMID 34589561)
- [Tartrazine co-treated with Glycochenodeoxycholic Acid co-treated with Deoxycholic Acid co-treated with Chenodeoxycholic Acid co-treated with Glycodeoxycholic Acid co-treated with Glycocholic Acid] results in increased expression of TNC mRNA (PMID 34589561)
- Deoxycholic Acid inhibits the reaction [Lipopolysaccharides results in increased expression of TNF protein] (PMID 23566200)
- [Tartrazine co-treated with Glycochenodeoxycholic Acid co-treated with Deoxycholic Acid co-treated with Chenodeoxycholic Acid co-treated with Glycodeoxycholic Acid co-treated with Glycocholic Acid] results in increased expression of TNFAIP6 mRNA (PMID 34589561)
- [Glycochenodeoxycholic Acid co-treated with Deoxycholic Acid co-treated with Chenodeoxycholic Acid co-treated with Glycodeoxycholic Acid co-treated with Glycocholic Acid co-treated with Atazanavir Sulfate] results in increased expression of TNFRSF10A mRNA (PMID 33819548)
- [Glycochenodeoxycholic Acid co-treated with Deoxycholic Acid co-treated with Chenodeoxycholic Acid co-treated with Glycodeoxycholic Acid co-treated with Glycocholic Acid co-treated with Cyclosporine] results in increased expression of TNFRSF10A mRNA (PMID 33819548)
- [Glycochenodeoxycholic Acid co-treated with Deoxycholic Acid co-treated with Chenodeoxycholic Acid co-treated with Glycodeoxycholic Acid co-treated with Glycocholic Acid co-treated with nefazodone] results in increased expression of TNFRSF10A mRNA (PMID 33819548)
- [Glycochenodeoxycholic Acid co-treated with Deoxycholic Acid co-treated with Chenodeoxycholic Acid co-treated with Glycodeoxycholic Acid co-treated with Glycocholic Acid co-treated with 6-hydroxy-5-((p- sulfophenyl)azo)-2-naphthalenesulfonic acid disodium salt] results in increased expression of TNFRSF9 mRNA (PMID 33819548)
- [Glycochenodeoxycholic Acid co-treated with Deoxycholic Acid co-treated with Chenodeoxycholic Acid co-treated with Glycodeoxycholic Acid co-treated with Glycocholic Acid co-treated with Acetaminophen] results in increased expression of TNFRSF9 mRNA (PMID 33819548)
- [Glycochenodeoxycholic Acid co-treated with Deoxycholic Acid co-treated with Chenodeoxycholic Acid co-treated with Glycodeoxycholic Acid co-treated with Glycocholic Acid co-treated with Tartrazine] results in increased expression of TNFRSF9 mRNA (PMID 33819548)
- [Glycochenodeoxycholic Acid co-treated with Deoxycholic Acid co-treated with Chenodeoxycholic Acid co-treated with Glycodeoxycholic Acid co-treated with Glycocholic Acid co-treated with Triclosan] results in increased expression of TNFRSF9 mRNA (PMID 33819548)
- [Glycochenodeoxycholic Acid co-treated with Deoxycholic Acid co-treated with Chenodeoxycholic Acid co-treated with Glycodeoxycholic Acid co-treated with Glycocholic Acid co-treated with 6-hydroxy-5-((p- sulfophenyl)azo)-2-naphthalenesulfonic acid disodium salt] results in decreased expression of TNFSF10 mRNA (PMID 33819548)
- [Glycochenodeoxycholic Acid co-treated with Deoxycholic Acid co-treated with Chenodeoxycholic Acid co-treated with Glycodeoxycholic Acid co-treated with Glycocholic Acid co-treated with Acetaminophen] results in decreased expression of TNFSF10 mRNA (PMID 33819548)
- [Glycochenodeoxycholic Acid co-treated with Deoxycholic Acid co-treated with Chenodeoxycholic Acid co-treated with Glycodeoxycholic Acid co-treated with Glycocholic Acid co-treated with Atazanavir Sulfate] results in decreased expression of TNFSF10 mRNA (PMID 33819548)
- [Glycochenodeoxycholic Acid co-treated with Deoxycholic Acid co-treated with Chenodeoxycholic Acid co-treated with Glycodeoxycholic Acid co-treated with Glycocholic Acid co-treated with Cyclosporine] results in decreased expression of TNFSF10 mRNA (PMID 33819548)
- [Glycochenodeoxycholic Acid co-treated with Deoxycholic Acid co-treated with Chenodeoxycholic Acid co-treated with Glycodeoxycholic Acid co-treated with Glycocholic Acid co-treated with nefazodone] results in decreased expression of TNFSF10 mRNA (PMID 33819548)
- [Glycochenodeoxycholic Acid co-treated with Deoxycholic Acid co-treated with Chenodeoxycholic Acid co-treated with Glycodeoxycholic Acid co-treated with Glycocholic Acid co-treated with Tartrazine] results in decreased expression of TNFSF10 mRNA (PMID 33819548)
- [6-hydroxy-5-((p- sulfophenyl)azo)-2-naphthalenesulfonic acid disodium salt co-treated with Glycochenodeoxycholic Acid co-treated with Deoxycholic Acid co-treated with Chenodeoxycholic Acid co-treated with Glycodeoxycholic Acid co-treated with Glycocholic Acid] results in increased expression of TNFSF11 mRNA (PMID 34589561)
- [Glycochenodeoxycholic Acid co-treated with Deoxycholic Acid co-treated with Chenodeoxycholic Acid co-treated with Glycodeoxycholic Acid co-treated with Glycocholic Acid co-treated with 6-hydroxy-5-((p- sulfophenyl)azo)-2-naphthalenesulfonic acid disodium salt] results in increased expression of TNFSF11 mRNA (PMID 33819548)
- [Glycochenodeoxycholic Acid co-treated with Deoxycholic Acid co-treated with Chenodeoxycholic Acid co-treated with Glycodeoxycholic Acid co-treated with Glycocholic Acid co-treated with Acetaminophen] results in decreased expression of TNFSF11 mRNA (PMID 33819548)
- [Glycochenodeoxycholic Acid co-treated with Deoxycholic Acid co-treated with Chenodeoxycholic Acid co-treated with Glycodeoxycholic Acid co-treated with Glycocholic Acid co-treated with Atazanavir Sulfate] results in increased expression of TNFSF11 mRNA (PMID 33819548)
- [Glycochenodeoxycholic Acid co-treated with Deoxycholic Acid co-treated with Chenodeoxycholic Acid co-treated with Glycodeoxycholic Acid co-treated with Glycocholic Acid co-treated with nefazodone] results in increased expression of TNFSF11 mRNA (PMID 33819548)
- [Glycochenodeoxycholic Acid co-treated with Deoxycholic Acid co-treated with Chenodeoxycholic Acid co-treated with Glycodeoxycholic Acid co-treated with Glycocholic Acid co-treated with Tartrazine] results in increased expression of TNFSF11 mRNA (PMID 33819548)
- [Glycochenodeoxycholic Acid co-treated with Deoxycholic Acid co-treated with Chenodeoxycholic Acid co-treated with Glycodeoxycholic Acid co-treated with Glycocholic Acid] results in increased expression of TPM1 mRNA (PMID 34589561)
- TRAF2 protein results in decreased susceptibility to Deoxycholic Acid (PMID 12507930)
- [6-hydroxy-5-((p- sulfophenyl)azo)-2-naphthalenesulfonic acid disodium salt co-treated with Glycochenodeoxycholic Acid co-treated with Deoxycholic Acid co-treated with Chenodeoxycholic Acid co-treated with Glycodeoxycholic Acid co-treated with Glycocholic Acid] results in increased expression of TSGA10 mRNA (PMID 34589561)
- [Acetaminophen co-treated with Glycochenodeoxycholic Acid co-treated with Deoxycholic Acid co-treated with Chenodeoxycholic Acid co-treated with Glycodeoxycholic Acid co-treated with Glycocholic Acid] results in increased expression of TSLP mRNA (PMID 34589561)
- [6-hydroxy-5-((p- sulfophenyl)azo)-2-naphthalenesulfonic acid disodium salt co-treated with Glycochenodeoxycholic Acid co-treated with Deoxycholic Acid co-treated with Chenodeoxycholic Acid co-treated with Glycodeoxycholic Acid co-treated with Glycocholic Acid] results in increased expression of TUBA1A mRNA (PMID 34589561)
- [Glycochenodeoxycholic Acid co-treated with Deoxycholic Acid co-treated with Chenodeoxycholic Acid co-treated with Glycodeoxycholic Acid co-treated with Glycocholic Acid co-treated with Cyclosporine] results in increased expression of UBA5 mRNA (PMID 33819548)
- [Glycochenodeoxycholic Acid co-treated with Deoxycholic Acid co-treated with Chenodeoxycholic Acid co-treated with Glycodeoxycholic Acid co-treated with Glycocholic Acid co-treated with nefazodone] results in increased expression of UBA5 mRNA (PMID 33819548)
- [Glycochenodeoxycholic Acid co-treated with Deoxycholic Acid co-treated with Chenodeoxycholic Acid co-treated with Glycodeoxycholic Acid co-treated with Glycocholic Acid] results in increased expression of UBA5 mRNA (PMID 33819548)
- [Cyclosporine co-treated with Glycochenodeoxycholic Acid co-treated with Deoxycholic Acid co-treated with Chenodeoxycholic Acid co-treated with Glycodeoxycholic Acid co-treated with Glycocholic Acid] results in increased expression of UBE2K mRNA (PMID 32152650)
- [Glycochenodeoxycholic Acid co-treated with Deoxycholic Acid co-treated with Chenodeoxycholic Acid co-treated with Glycodeoxycholic Acid co-treated with Glycocholic Acid co-treated with Acetaminophen] results in decreased expression of UGP2 mRNA (PMID 33819548)
- [Glycochenodeoxycholic Acid co-treated with Deoxycholic Acid co-treated with Chenodeoxycholic Acid co-treated with Glycodeoxycholic Acid co-treated with Glycocholic Acid co-treated with Cyclosporine] results in decreased expression of UGP2 mRNA (PMID 33819548)
- [Glycochenodeoxycholic Acid co-treated with Deoxycholic Acid co-treated with Chenodeoxycholic Acid co-treated with Glycodeoxycholic Acid co-treated with Glycocholic Acid] results in decreased expression of UGT1A1 mRNA (PMID 33819548)
- [Acetaminophen co-treated with Glycochenodeoxycholic Acid co-treated with Deoxycholic Acid co-treated with Chenodeoxycholic Acid co-treated with Glycodeoxycholic Acid co-treated with Glycocholic Acid] results in decreased expression of UGT2A3 mRNA (PMID 34589561)
- [Acetaminophen co-treated with Glycochenodeoxycholic Acid co-treated with Deoxycholic Acid co-treated with Chenodeoxycholic Acid co-treated with Glycodeoxycholic Acid co-treated with Glycocholic Acid] results in decreased expression of UGT2B15 mRNA (PMID 34589561)
- [Glycochenodeoxycholic Acid co-treated with Deoxycholic Acid co-treated with Chenodeoxycholic Acid co-treated with Glycodeoxycholic Acid co-treated with Glycocholic Acid co-treated with Acetaminophen] results in decreased expression of UGT2B15 mRNA (PMID 33819548)
- [Glycochenodeoxycholic Acid co-treated with Deoxycholic Acid co-treated with Chenodeoxycholic Acid co-treated with Glycodeoxycholic Acid co-treated with Glycocholic Acid co-treated with Atazanavir Sulfate] results in decreased expression of UGT2B15 mRNA (PMID 33819548)
- [Glycochenodeoxycholic Acid co-treated with Deoxycholic Acid co-treated with Chenodeoxycholic Acid co-treated with Glycodeoxycholic Acid co-treated with Glycocholic Acid co-treated with Cyclosporine] results in decreased expression of UGT2B15 mRNA (PMID 33819548)
- [Glycochenodeoxycholic Acid co-treated with Deoxycholic Acid co-treated with Chenodeoxycholic Acid co-treated with Glycodeoxycholic Acid co-treated with Glycocholic Acid co-treated with nefazodone] results in decreased expression of UGT2B15 mRNA (PMID 33819548)
- [Acetaminophen co-treated with Glycochenodeoxycholic Acid co-treated with Deoxycholic Acid co-treated with Chenodeoxycholic Acid co-treated with Glycodeoxycholic Acid co-treated with Glycocholic Acid] results in decreased expression of UGT2B4 mRNA (PMID 34589561)
- [Atazanavir Sulfate co-treated with Glycochenodeoxycholic Acid co-treated with Deoxycholic Acid co-treated with Chenodeoxycholic Acid co-treated with Glycodeoxycholic Acid co-treated with Glycocholic Acid] results in decreased expression of UGT2B4 mRNA (PMID 32152650)
- [Cyclosporine co-treated with Glycochenodeoxycholic Acid co-treated with Deoxycholic Acid co-treated with Chenodeoxycholic Acid co-treated with Glycodeoxycholic Acid co-treated with Glycocholic Acid] results in decreased expression of UGT2B4 mRNA (PMID 32152650)
- [Glycochenodeoxycholic Acid co-treated with Deoxycholic Acid co-treated with Chenodeoxycholic Acid co-treated with Glycodeoxycholic Acid co-treated with Glycocholic Acid co-treated with Acetaminophen] results in decreased expression of UGT2B4 mRNA (PMID 33819548)
- [Glycochenodeoxycholic Acid co-treated with Deoxycholic Acid co-treated with Chenodeoxycholic Acid co-treated with Glycodeoxycholic Acid co-treated with Glycocholic Acid co-treated with Tartrazine] results in decreased expression of UGT2B4 mRNA (PMID 33819548)
- [nefazodone co-treated with Glycochenodeoxycholic Acid co-treated with Deoxycholic Acid co-treated with Chenodeoxycholic Acid co-treated with Glycodeoxycholic Acid co-treated with Glycocholic Acid] results in decreased expression of UGT2B4 mRNA (PMID 32152650)
- [Acetaminophen co-treated with Glycochenodeoxycholic Acid co-treated with Deoxycholic Acid co-treated with Chenodeoxycholic Acid co-treated with Glycodeoxycholic Acid co-treated with Glycocholic Acid] results in increased expression of UNC5B mRNA (PMID 34589561)
- [Acetaminophen co-treated with Glycochenodeoxycholic Acid co-treated with Deoxycholic Acid co-treated with Chenodeoxycholic Acid co-treated with Glycodeoxycholic Acid co-treated with Glycocholic Acid] results in increased expression of UPP1 mRNA (PMID 34589561)
- [Cyclosporine co-treated with Glycochenodeoxycholic Acid co-treated with Deoxycholic Acid co-treated with Chenodeoxycholic Acid co-treated with Glycodeoxycholic Acid co-treated with Glycocholic Acid] results in increased expression of USP14 mRNA (PMID 32152650)
- [Cyclosporine co-treated with Glycochenodeoxycholic Acid co-treated with Deoxycholic Acid co-treated with Chenodeoxycholic Acid co-treated with Glycodeoxycholic Acid co-treated with Glycocholic Acid] results in increased expression of VCP mRNA (PMID 32152650)
- [Acetaminophen co-treated with Glycochenodeoxycholic Acid co-treated with Deoxycholic Acid co-treated with Chenodeoxycholic Acid co-treated with Glycodeoxycholic Acid co-treated with Glycocholic Acid] results in decreased expression of VNN1 mRNA (PMID 34589561)
- [Glycochenodeoxycholic Acid co-treated with Deoxycholic Acid co-treated with Chenodeoxycholic Acid co-treated with Glycodeoxycholic Acid co-treated with Glycocholic Acid] results in decreased expression of VNN1 mRNA (PMID 34589561)
- [6-hydroxy-5-((p- sulfophenyl)azo)-2-naphthalenesulfonic acid disodium salt co-treated with Glycochenodeoxycholic Acid co-treated with Deoxycholic Acid co-treated with Chenodeoxycholic Acid co-treated with Glycodeoxycholic Acid co-treated with Glycocholic Acid] results in increased expression of WDR78 mRNA (PMID 34589561)
- [Tartrazine co-treated with Glycochenodeoxycholic Acid co-treated with Deoxycholic Acid co-treated with Chenodeoxycholic Acid co-treated with Glycodeoxycholic Acid co-treated with Glycocholic Acid] results in increased expression of WFDC21P mRNA (PMID 34589561)
- [Triclosan co-treated with Glycochenodeoxycholic Acid co-treated with Deoxycholic Acid co-treated with Chenodeoxycholic Acid co-treated with Glycodeoxycholic Acid co-treated with Glycocholic Acid] results in increased expression of XAF1 mRNA (PMID 34589561)
- [Tartrazine co-treated with Glycochenodeoxycholic Acid co-treated with Deoxycholic Acid co-treated with Chenodeoxycholic Acid co-treated with Glycodeoxycholic Acid co-treated with Glycocholic Acid] results in increased expression of ZC3H12A mRNA (PMID 34589561)

Effects on cell and tissue processes:
- AKT1 mutant form inhibits the reaction [Ursodeoxycholic Acid inhibits the reaction [Deoxycholic Acid results in increased apoptotic process]], in HCT116 Cells (PMID 15749637)
- Deoxycholic Acid results in increased apoptotic process, in Hepatocytes, Cell Line, Tumor (PMID 9637713)
- Deoxycholic Acid results in increased apoptotic process, in HCT116 Cells (PMID 11368775, 14747693, 15749637)
- Deoxycholic Acid results in increased apoptotic process, in Colon, Cell Line, Tumor (PMID 16573382)
- Deoxycholic Acid results in increased apoptotic process, in Stomach, Cell Line, Tumor (PMID 21362627)
- Gefitinib inhibits the reaction [Deoxycholic Acid results in increased apoptotic process], in HCT116 Cells (PMID 14747693)
- Ursodeoxycholic Acid inhibits the reaction [Deoxycholic Acid results in increased apoptotic process], in Hepatocytes, Cell Line, Tumor (PMID 9637713)
- Ursodeoxycholic Acid inhibits the reaction [Deoxycholic Acid results in increased apoptotic process], in HCT116 Cells (PMID 14747693, 15749637)
- Atazanavir Sulfate affects the reaction [[[Glycochenodeoxycholic Acid co-treated with Deoxycholic Acid co-treated with Chenodeoxycholic Acid co-treated with Glycodeoxycholic Acid co-treated with Glycocholic Acid] affects bile acid metabolic process] which affects the abundance of Chenodeoxycholic Acid], in Hepatocytes, Cell Line (PMID 32152650)
- Atazanavir Sulfate affects the reaction [[[Glycochenodeoxycholic Acid co-treated with Deoxycholic Acid co-treated with Chenodeoxycholic Acid co-treated with Glycodeoxycholic Acid co-treated with Glycocholic Acid] affects bile acid metabolic process] which affects the abundance of Glycochenodeoxycholic Acid], in Hepatocytes, Cell Line (PMID 32152650)
- Atazanavir Sulfate affects the reaction [[[Glycochenodeoxycholic Acid co-treated with Deoxycholic Acid co-treated with Chenodeoxycholic Acid co-treated with Glycodeoxycholic Acid co-treated with Glycocholic Acid] affects bile acid metabolic process] which affects the abundance of Glycodeoxycholic Acid], in Hepatocytes, Cell Line (PMID 32152650)
- Cyclosporine affects the reaction [[[Glycochenodeoxycholic Acid co-treated with Deoxycholic Acid co-treated with Chenodeoxycholic Acid co-treated with Glycodeoxycholic Acid co-treated with Glycocholic Acid] affects bile acid metabolic process] which affects the abundance of Chenodeoxycholic Acid], in Hepatocytes, Cell Line (PMID 32152650)
- Cyclosporine affects the reaction [[[Glycochenodeoxycholic Acid co-treated with Deoxycholic Acid co-treated with Chenodeoxycholic Acid co-treated with Glycodeoxycholic Acid co-treated with Glycocholic Acid] affects bile acid metabolic process] which affects the abundance of Deoxycholic Acid], in Hepatocytes, Cell Line (PMID 32152650)
- Cyclosporine affects the reaction [[[Glycochenodeoxycholic Acid co-treated with Deoxycholic Acid co-treated with Chenodeoxycholic Acid co-treated with Glycodeoxycholic Acid co-treated with Glycocholic Acid] affects bile acid metabolic process] which affects the abundance of Glycochenodeoxycholic Acid], in Hepatocytes, Cell Line (PMID 32152650)
- Cyclosporine affects the reaction [[[Glycochenodeoxycholic Acid co-treated with Deoxycholic Acid co-treated with Chenodeoxycholic Acid co-treated with Glycodeoxycholic Acid co-treated with Glycocholic Acid] affects bile acid metabolic process] which affects the abundance of Glycodeoxycholic Acid], in Hepatocytes, Cell Line (PMID 32152650)
- [Glycochenodeoxycholic Acid co-treated with Deoxycholic Acid co-treated with Chenodeoxycholic Acid co-treated with Glycodeoxycholic Acid co-treated with Glycocholic Acid] affects bile acid metabolic process, in Hepatocytes, Cell Line (PMID 32152650)
- [[Glycochenodeoxycholic Acid co-treated with Deoxycholic Acid co-treated with Chenodeoxycholic Acid co-treated with Glycodeoxycholic Acid co-treated with Glycocholic Acid] affects bile acid metabolic process] which affects the abundance of Chenodeoxycholic Acid, in Hepatocytes, Cell Line (PMID 32152650)
- [[Glycochenodeoxycholic Acid co-treated with Deoxycholic Acid co-treated with Chenodeoxycholic Acid co-treated with Glycodeoxycholic Acid co-treated with Glycocholic Acid] affects bile acid metabolic process] which affects the abundance of Deoxycholic Acid, in Hepatocytes, Cell Line (PMID 32152650)
- [[Glycochenodeoxycholic Acid co-treated with Deoxycholic Acid co-treated with Chenodeoxycholic Acid co-treated with Glycodeoxycholic Acid co-treated with Glycocholic Acid] affects bile acid metabolic process] which affects the abundance of Glycochenodeoxycholic Acid, in Hepatocytes, Cell Line (PMID 32152650)
- [[Glycochenodeoxycholic Acid co-treated with Deoxycholic Acid co-treated with Chenodeoxycholic Acid co-treated with Glycodeoxycholic Acid co-treated with Glycocholic Acid] affects bile acid metabolic process] which affects the abundance of Glycodeoxycholic Acid, in Hepatocytes, Cell Line (PMID 32152650)
- nefazodone affects the reaction [[[Glycochenodeoxycholic Acid co-treated with Deoxycholic Acid co-treated with Chenodeoxycholic Acid co-treated with Glycodeoxycholic Acid co-treated with Glycocholic Acid] affects bile acid metabolic process] which affects the abundance of Chenodeoxycholic Acid], in Hepatocytes, Cell Line (PMID 32152650)
- nefazodone affects the reaction [[[Glycochenodeoxycholic Acid co-treated with Deoxycholic Acid co-treated with Chenodeoxycholic Acid co-treated with Glycodeoxycholic Acid co-treated with Glycocholic Acid] affects bile acid metabolic process] which affects the abundance of Deoxycholic Acid], in Hepatocytes, Cell Line (PMID 32152650)
- nefazodone affects the reaction [[[Glycochenodeoxycholic Acid co-treated with Deoxycholic Acid co-treated with Chenodeoxycholic Acid co-treated with Glycodeoxycholic Acid co-treated with Glycocholic Acid] affects bile acid metabolic process] which affects the abundance of Glycochenodeoxycholic Acid], in Hepatocytes, Cell Line (PMID 32152650)
- nefazodone affects the reaction [[[Glycochenodeoxycholic Acid co-treated with Deoxycholic Acid co-treated with Chenodeoxycholic Acid co-treated with Glycodeoxycholic Acid co-treated with Glycocholic Acid] affects bile acid metabolic process] which affects the abundance of Glycodeoxycholic Acid], in Hepatocytes, Cell Line (PMID 32152650)
- [Ribavirin affects bile acid metabolic process] which results in increased abundance of Deoxycholic Acid, in Lung, Cell Line, Tumor (PMID 36529159)
- Deoxycholic Acid results in decreased cell population proliferation, in Stomach, Cell Line, Tumor (PMID 21362627)
- [[Bile Acids and Salts co-treated with Isoniazid] results in increased import across plasma membrane] which results in increased uptake of Deoxycholic Acid, in Hepatocytes, Cell Line, Tumor (PMID 32673658)
- Deoxycholic Acid results in increased lipid biosynthetic process, in Hepatocytes, Cell Line, Tumor (PMID 27089845)
- [perfluorooctanoic acid results in increased positive regulation of bile acid metabolic process] which results in increased abundance of Deoxycholic Acid, in Liver (PMID 34627976)
- Deoxycholic Acid results in increased positive regulation of cell death, in HEK293 Cells (PMID 25257666)
- Deoxycholic Acid results in decreased regulation of mitochondrial membrane potential, in Hepatocytes, Cells, Cultured (PMID 9637713)
- Ursodeoxycholic Acid inhibits the reaction [Deoxycholic Acid results in decreased regulation of mitochondrial membrane potential], in Hepatocytes, Cells, Cultured (PMID 9637713)
- Deoxycholic Acid results in increased response to oxidative stress, in Hepatocytes, Cells, Cultured (PMID 9637713)
- Ursodeoxycholic Acid inhibits the reaction [Deoxycholic Acid results in increased response to oxidative stress], in Hepatocytes, Cells, Cultured (PMID 9637713)
- Curcumin analog inhibits the reaction [[Sodium Cholate co-treated with Deoxycholic Acid co-treated with Glycocholic Acid co-treated with Taurocholic Acid] results in decreased superoxide dismutase activity], in Esophagus, Cell Line (PMID 22316666)
- manganese(III)-tetrakis(4-benzoic acid)porphyrin inhibits the reaction [[Sodium Cholate co-treated with Deoxycholic Acid co-treated with Glycocholic Acid co-treated with Taurocholic Acid] results in decreased superoxide dismutase activity], in Esophagus, Cell Line (PMID 22316666)
- Plant Extracts inhibits the reaction [[Sodium Cholate co-treated with Deoxycholic Acid co-treated with Glycocholic Acid co-treated with Taurocholic Acid] results in decreased superoxide dismutase activity], in Esophagus, Cell Line (PMID 22316666)
- Plant Extracts inhibits the reaction [[Sodium Cholate co-treated with Deoxycholic Acid co-treated with Glycocholic Acid co-treated with Taurocholic Acid] results in decreased superoxide dismutase activity], in Epithelial Cells, Cell Line (PMID 22316666)
- [Sodium Cholate co-treated with Deoxycholic Acid co-treated with Glycocholic Acid co-treated with Taurocholic Acid] results in decreased superoxide dismutase activity, in Esophagus, Cell Line (PMID 22316666)
- [Sodium Cholate co-treated with Deoxycholic Acid co-treated with Glycocholic Acid co-treated with Taurocholic Acid] results in decreased superoxide dismutase activity, in Epithelial Cells, Cell Line (PMID 22316666)
